Regulator: PARP14 (poly(ADP-ribose) polymerase family member 14)
Species: Homo sapiens
Database: CollecTRI2
Regulator class: transcription cofactor
Content: signed links from curated resources and from text mining of abstracts (ExTRI2); counts in brackets are statements of an increase or a decrease

Activated targets (8):
- CCND1 (cyclin D1): ExTRI2; PMID 34158578
- HIF1A (hypoxia inducible factor 1 subunit alpha): ExTRI2 (2 up, 0 down); PMID 35944879
- IFNB1 (interferon beta 1): ExTRI2; PMID 29500242
- RORA (RAR related orphan receptor A): ExTRI2; PMID 23956424
- RUNX1 (RUNX family transcription factor 1): ExTRI2; PMID 23956424
- SAMD9 (sterile alpha motif domain containing 9): ExTRI2 (3 up, 0 down); PMID 37612499
- SAMD9L (sterile alpha motif domain containing 9 like): ExTRI2 (4 up, 0 down); PMID 37612499
- SMAD3 (SMAD family member 3): ExTRI2; PMID 23956424

Repressed targets (4):
- IL4 (interleukin 4): ExTRI2; PMID 28653395
- LPAR5 (lysophosphatidic acid receptor 5): ExTRI2 (0 up, 2 down); PMID 33317392
- PARP9 (poly(ADP-ribose) polymerase family member 9): GOA; PMID 27796300
- ZC3HAV1 (zinc finger CCCH-type containing, antiviral 1): ExTRI2; PMID 37703374

Targets with no sign in the literature, given a positive sign by the database's default rules (5):
- RAN (RAN, member RAS oncogene family): ExTRI2; PMID 23473667
- GATA3 (GATA binding protein 3): ExTRI2; PMID 22841009
- IGHE (immunoglobulin heavy constant epsilon): ExTRI2; PMID 23956424
- STAT6 (signal transducer and activator of transcription 6): ExTRI2; PMID 22841009
- RACK1 (receptor for activated C kinase 1): ExTRI2; PMID 37873085
